NDUFAB1 (NADH dehydrogenase (ubiquinone) 1, alpha/beta subcomplex, 1, 8kDa)
Signalling relations curated in SPIKE. Organism: Homo sapiens.

Member of: HP subcomplex (complex)